Organism: Homo sapiens

Causal relations, from stimulus to outcome:
acetylsalicylic acid (chemical) down-regulates PTGS2 by chemical inhibition.
  Evidence (PMID 11809688; Homo sapiens): Nsaids inhibit cyclooxygenase (cox) isozymes, which are responsible for the committed step in prostaglandin biosynthesis, and this has been considered the primary mechanism by which nsaids exert their antitumorigenic effects.

arachidonic acid (small molecule) up-regulates PTGS2 (indirect).
  Evidence (PMID 15878913; Homo sapiens): AA increases PC-3 prostate tumor cell growth, total DNA content and endogenous PGE 2 levels via induction of c-fos , cPLA 2 and cox-2 mRNA transcription.

SRF (Serum response factor) up-regulates IL6.
  Evidence (PMID 22225874; Homo sapiens): Srf within myofibers modulates Il6 and Cox2/Il4 expressions and, therefore, exerts a paracrine control of satellite cell proliferation and fusion, respectively, which in turn support skeletal muscle hypertrophy.

SRF up-regulates PTGS2.
  Evidence (PMID 22225874; Homo sapiens): Srf within myofibers modulates Il6 and Cox2/Il4 expressions and, therefore, exerts a paracrine control of satellite cell proliferation and fusion, respectively, which in turn support skeletal muscle hypertrophy.

PTGS2 (Prostaglandin G/H synthase 2) up-regulates prostaglandin F2alpha (small molecule) by chemical modification.
  Evidence (PMID 20219869; Homo sapiens): NSAIDs are strong inhibitors of cycloxygenases (COX), and thereby impair the metabolism of arachidonic acid that is necessary for the synthesis of prostaglandins
  Evidence (PMID 11751058; Homo sapiens): Cox catalyzes two enzymatic activities;namely, the conversion of aa to the hydroperoxy endoperoxide pgg2, followed by its subsequent reduction to the labile product pgh2. Pgh2_ is the common substrate for a number of different cell-specific synthases, which convert pgh2_ to the individual pgs or tx, including pge2, pgi2_ (prostacyclin), pgd2, pgf2alfa, and txa2.

PTGS2 up-regulates IL4.
  Evidence (PMID 22225874; Homo sapiens): Cox2 Is a Direct Srf Target Gene and Controls Il4 Expression

PTGS2 up-regulates MYOD1.
  Evidence (PMID 20219869; Homo sapiens, skeletal muscle): Furthermore, COX-2 inhibition reduced MyoD expression in regenerating muscle, suggesting a role for COX-2 in modulating muscle differentiation, as well as growth

prostaglandin F2alpha (small molecule) up-regulates Proliferation (phenotype) (indirect).
  Evidence (PMID 20219869; Homo sapiens, skeletal muscle): Prostaglandins are able to affect muscle cell proliferation (142), differentiation (96) and fusion (141), and can also modulate muscle fiber growth and the synthesis and degradation of proteins in muscle
  Evidence (PMID 3308494; Homo sapiens, skeletal muscle): The results suggest a role for prostanoids in the regulation of both human myoblast proliferation and differentiation

prostaglandin F2alpha (small molecule) up-regulates Myoblast_fusion (phenotype) (indirect).
  Evidence (PMID 20219869; Homo sapiens): Prostaglandins are able to affect muscle cell proliferation (142), differentiation (96) and fusion (141), and can also modulate muscle fiber growth and the synthesis and degradation of proteins in muscle

IL4 (Interleukin-4) up-regulates Myoblast_fusion (phenotype) (indirect).
  Evidence (PMID 12757709; Mus musculus): These data demonstrate that following myotube formation, myotubes recruit myoblast fusion by secretion of IL-4, leading to muscle growth

MYOD1 (Myoblast determination protein 1) up-regulates Skeletal_muscle_differentiation (phenotype) (indirect).
  Evidence (PMID 8288123; Homo sapiens): The myogenic regulators myod, myogenin, myf5, and mrf4 share -80% amino acid identity within a basic helix-loop-helix (bHLH) motif that mediates dimerization and dna binding. [...] myogenic bHLH proteins form heterodimers with ubiquitous bHLH proteins, known as e proteins, and activate the transcription of muscle-specific genes by binding to the e-box consensus sequence (canntg) in muscle gene promoters and enhancers.

Genes: IL4, IL6, MYOD1, PTGS2, SRF

Pathway: Satellite: Prostaglandins and myogenesis
SIGNOR pathway: SIGNOR-SPAM

Muscle regeneration is strongly dependent on prostaglandin pathways which can affect muscle cell proliferation, differentiation and fusion. Cycloxygenases (COX) use arachidonic acid to synthetize prostaglandins. Among them, COX-1 and COX-2 are the most highly expressed in damaged muscles and COX-2 is the most expressed in inflammatory cells.